BI-9564
Rattus norvegicus, Comparative Toxicogenomics Database, MeSH C000619421

BI-9564 results in increased activity of protein:
- Cyp1a1 (PMID 39580082)
